Organism: Homo sapiens

Complexes listed under this subunit:
HT_DM_Cluster263: TGIF1, TGIF2LY, TGIF2LX, TGIF2, [this subunit] [Compleat; PMID 22036573]

Subunit: NUB1